MNXR191324: epi-isozizaene 5-monooxygenase

Reaction: 2 a reduced ferredoxin [iron-sulfur] cluster (MNXM169) + 2 H(+) (MNXM1) + (+)-epi-isozizaene (MNXM727899) + O2 (MNXM735438) = 2 an oxidized ferredoxin [iron-sulfur] cluster (MNXM178) + (5S)-albaflavenol (MNXM733102) + H2O (WATER)
Mass and charge balanced.
Compounds:
- a reduced ferredoxin [iron-sulfur] cluster (MNXM169; metacycM:Reduced-ferredoxins), Fe2S2*8, charge 1, SMILES [*][*][Fe+2]1([*][*])[S-2][Fe+3]([*][*])([*][*])[S-2]1
- H(+) (MNXM1; mnx:PROTON), H, charge 1, SMILES [H+]
- (+)-epi-isozizaene (MNXM727899; chebi:51458), C15H24, charge 0, SMILES CC1=C2CC[C@H](C)[C@]23CC[C@@H](C3)C1(C)C
- O2 (MNXM735438; chebi:15379), O2, charge 0, SMILES O=O
- an oxidized ferredoxin [iron-sulfur] cluster (MNXM178; metacycM:Oxidized-ferredoxins), Fe2S2*8, charge 2, SMILES [*][*][Fe+3]1([*][*])[S-2][Fe+3]([*][*])([*][*])[S-2]1
- (5S)-albaflavenol (MNXM733102; chebi:51480), C15H24O, charge 0, SMILES CC1=C2[C@@H](O)C[C@H](C)[C@]23CC[C@@H](C3)C1(C)C
- H2O (WATER; mnx:WATER), H2O, charge 0, SMILES [H]O[H]

The same reaction in each source database:
- MetaCyc RXN-9350 (epi-isozizaene 5-monooxygenase; (+)-epi-isozizaene,NADPH:oxygen oxidoreductase (5-hydroxylating); CYP170A1): (+)-epi-isozizaene + dioxygen + 2 a reduced ferredoxin [iron-sulfur] cluster + 2 H+ => (5S)-albaflavenol + H2O + 2 an oxidized ferredoxin [iron-sulfur] cluster
